Reaction: 6-deoxy-6-sulfo-D-fructose + ATP = 6-deoxy-6-sulfo-D-fructose 1-phosphate + H(+) + ADP
Mass and charge balanced.
Compounds:
- 6-deoxy-6-sulfo-D-fructose (MNXM145745; chebi:77133), C6H11O8S, charge -1, SMILES O=S(=O)([O-])C[C@H]1OC(O)(CO)[C@@H](O)[C@@H]1O
- ATP (MNXM3; chebi:30616), C10H12N5O13P3, charge -4, SMILES NC1=NC=NC2=C1N=CN2[C@@H]1O[C@H](COP(=O)([O-])OP(=O)([O-])OP(=O)([O-])[O-])[C@@H](O)[C@H]1O
- 6-deoxy-6-sulfo-D-fructose 1-phosphate (MNXM145746; chebi:77134), C6H10O11PS, charge -3, SMILES O=P([O-])([O-])OCC1(O)O[C@H](CS(=O)(=O)[O-])[C@@H](O)[C@@H]1O
- H(+) (MNXM1; mnx:PROTON), H, charge 1, SMILES [H+]
- ADP (MNXM40333; chebi:456216), C10H12N5O10P2, charge -3, SMILES NC1=NC=NC2=C1N=CN2[C@@H]1O[C@H](COP(=O)([O-])OP(=O)([O-])[O-])[C@@H](O)[C@H]1O

The same reaction in each source database:
- KEGG: ATP + 6-Deoxy-6-sulfo-D-fructose <=> ADP + 6-Deoxy-6-sulfo-D-fructose 1-phosphate
- MetaCyc: 6-deoxy-6-sulfo-D-fructose + ATP => 6-deoxy-6-sulfo-D-fructose 1-phosphate + ADP + H+
- Rhea: 6-deoxy-6-sulfo-D-fructose + ATP = 6-deoxy-6-sulfo-D-fructose 1-phosphate + ADP + H(+)
- ModelSEED: ATP + 6-deoxy-6-sulfo-D-fructose = ADP + H+ + 6-deoxy-6-sulfo-D-fructose 1-phosphate

Names: ATP:6-deoxy-6-sulfo-D-fructose 1-phosphotransferase; sulfofructose kinase
EC numbers: 2.7.1.184 (sulfofructose kinase)
Source identifiers: KEGG R10970, MetaCyc RXN-15297, Rhea 40443, ModelSEED rxn41748
MetaNetX MNXR114277
